gentamicin B1 (cpd24223) in ModelSEED biochemistry

formula C20H44N4O10, charge 4, mass 496.0; SMILES C[NH2+][C@@H]1[C@@H](O)[C@@H](O[C@@H]2[C@@H](O)[C@H](O[C@H]3O[C@H](C(C)[NH3+])[C@@H](O)[C@H](O)[C@H]3O)[C@@H]([NH3+])C[C@H]2[NH3+])OC[C@]1(C)O; InChIKey ABCLPPNEPBAKRL-YVAQTOMNSA-R

Synonyms: gentamycin B1

MetaCyc CPD-14218

Formed in:
- H2O [inside] + ATP [inside] + gentamicin B1 [inside] => ADP [inside] + Phosphate [inside] + H+ [inside] + gentamicin B1 [outside] (rxn18834, EC 3.6.3.44)